Relations of Homo sapiens SMIM8 in Comparative Toxicogenomics Database, through Pathway Commons
This database curates links between chemicals and genes. Its gene-to-gene pairs are inferred by rule, often only because both genes are linked to the same chemical, so the cited papers may not show a direct effect.

SMIM8 has its expression controlled by NOG [PMID 27188386].
SMIM8 is affected by (-)-epigallocatechin 3-gallate [PMID 22079256]; Arsenic [PMID 25304211]; Lactic Acid [PMID 30851411]; Resveratrol [PMID 23557933]; aflatoxin B1 [PMID 27153756]; all-trans-retinoic acid [PMID 33167477]; atrazine [PMID 22378314]; benzo[a]pyrene [PMID 20064835, 27901495]; copper(II) sulfate [PMID 19549813]; cyclosporin A [PMID 20106945]; dicrotophos [PMID 28302478]; dorsomorphin [PMID 27188386]; doxorubicin [PMID 29803840]; kojic acid [PMID 16595896]; methylmercury chloride [PMID 28001369]; nickel atom [PMID 25583101]; potassium chromate [PMID 22079256]; sunitinib [PMID 31533062]; trichostatin A [PMID 24935251, 27188386]; urethane [PMID 28818685]; valproic acid [PMID 23179753, 25979313, 27188386, 28001369, 29154799]; vorinostat [PMID 27188386].